MNXR110275: R06470

Reaction: NADP(+) + 5-Oxoavermectin ''1b'' aglycone + H2O = 6,8a-seco-6,8a-deoxy-5-oxoavermectin "1b" aglycone + O2 + NADPH
Not balanced or not checked.
Compounds:
- NADP(+) (MNXM5; chebi:58349), C21H25N7O17P3, charge -3, SMILES NC(=O)C1=CC=C[N+]([C@@H]2O[C@H](COP(=O)([O-])OP(=O)([O-])OC[C@H]3O[C@@H](N4C=NC5=C4N=CN=C5N)[C@H](OP(=O)([O-])[O-])[C@@H]3O)[C@@H](O)[C@H]2O)=C1
- 5-Oxoavermectin ''1b'' aglycone (MNXM6935; keggC:C11962), C33H44O8, charge 0, SMILES CC1=C[C@H]2C(=O)O[C@H]3C[C@@H](C/C=C(\C)[C@@H](O)[C@@H](C)/C=C/C=C4\CO[C@H](C1=O)[C@@]42O)O[C@@]1(C=C[C@H](C)[C@@H](C(C)C)O1)C3
- H2O (WATER; mnx:WATER), H2O, charge 0, SMILES [H]O[H]
- 6,8a-seco-6,8a-deoxy-5-oxoavermectin "1b" aglycone (MNXM6944; chebi:138850), C33H46O7, charge 0, SMILES CC1=C[C@H]2C(=O)O[C@H]3C[C@@H](C/C=C(\C)[C@@H](O)[C@@H](C)/C=C/C=C(\C)[C@]2(O)CC1=O)O[C@@]1(C=C[C@H](C)[C@@H](C(C)C)O1)C3
- O2 (MNXM735438; chebi:15379), O2, charge 0, SMILES O=O
- NADPH (MNXM738702; chebi:57783), C21H26N7O17P3, charge -4, SMILES NC(=O)C1=CN([C@@H]2O[C@H](COP(=O)([O-])OP(=O)([O-])OC[C@H]3O[C@@H](N4C=NC5=C4N=CN=C5N)[C@H](OP(=O)([O-])[O-])[C@@H]3O)[C@@H](O)[C@H]2O)C=CC1
EC numbers: 1.14.-.-

The same reaction in each source database:
- KEGG R06470: 6,8a-Seco-6,8a-deoxy-5-oxoavermectin ''1b'' aglycone + NADPH + Oxygen <=> 5-Oxoavermectin ''1b'' aglycone + NADP+ + H2O
- ModelSEED rxn04331 (R06470): NADPH + O2 + 6,8a-Seco-6,8a-deoxy-5-oxoavermectin ''1b'' aglycone = H2O + NADP + H+ + 5-Oxoavermectin ''1b'' aglycone
